MNXR195090: 15-cis-phytoene desaturase

Reaction: 2 hydrogen(.) (MNXM1108019) + zeta-carotene (MNXM726183) = all-trans-phytoene (MNXM1370263)
Not balanced or not checked.
Compounds:
- hydrogen(.) (MNXM1108019; chebi:29235), H, charge 0, SMILES [H]
- zeta-carotene (MNXM726183; chebi:27362), C40H60, charge 0, SMILES CC(C)=CCCC(C)=CCCC(C)=CC=CC(C)=CC=CC=C(C)C=CC=C(C)CCC=C(C)CCC=C(C)C
- all-trans-phytoene (MNXM1370263; chebi:8191), C40H64, charge 0, SMILES CC(C)=CCC/C(C)=C/CC/C(C)=C/CC/C(C)=C/C=C/C=C(\C)CC/C=C(\C)CC/C=C(\C)CCC=C(C)C
EC numbers: 1.3.5.5 (15-cis-phytoene desaturase)

The same reaction in each source database:
- SABIO-RK 15696: Phytoene = 2 Hydrogen + zeta-Carotene
